# fabR regulon

Organism: Escherichia coli str. K-12 substr. MG1655
Source: Abasy Atlas

Repressed targets (2):
- fabA (b0954), FabA: strong evidence
- fabB (b2323), FabB: strong evidence

Regulator gene: b3963, DNA-binding transcriptional repressor FabR
